# NarP - Pasteurellales

Organism: Pasteurellales
Source: RegPrecise 3
Regulator type: Transcription factor
Regulation mode: activator (repressor)
Genomes: Haemophilus influenzae Rd KW20 (28 genes); Mannheimia succiniciproducens MBEL55E (48 genes); Haemophilus somnus 2336 (24 genes); Haemophilus ducreyi 35000HP (28 genes); Pasteurella multocida subsp. multocida str. Pm70 (38 genes); Actinobacillus succinogenes 130Z (47 genes); Actinobacillus pleuropneumoniae serovar 7 str. AP76 (54 genes); Aggregatibacter aphrophilus NJ8700 (47 genes)
Most common sites: TAACTATAAGTAGTTA, TAACATTTTTTAGGTA, CACCTCTAAAGAGGTA, TACCCATTTTAGATTA, TACCTCTAAAGAAGTA, TAACTTTTTTGAGGTA

Regulated gene orthologs, most conserved first:
- ccmA (ABC transporter involved in cytochrome c biogenesis, ATPase component CcmA): 8 of 8 genomes (HI1089, MS0601, HSM_0718, HD0786, PM0005, Asuc_0843, APP7_1423, NT05HA_0026)
- ccmB (ABC transporter involved in cytochrome c biogenesis, CcmB subunit): 8 of 8 genomes (HI1090, MS0602, HSM_0719, HD0787, PM0006, Asuc_0844, APP7_1422, NT05HA_0027)
- ccmC (Cytochrome c-type biogenesis protein CcmC, putative heme lyase for CcmE): 8 of 8 genomes (HI1091, MS0603, HSM_0720, HD0789, PM0007, Asuc_0845, APP7_1421, NT05HA_0028)
- ccmD (Cytochrome c-type biogenesis protein CcmD, interacts with CcmCE): 8 of 8 genomes (HI1092, MS0604, HSM_0721, HD0790, PM0008, Asuc_0846, APP7_1420, NT05HA_0029)
- ccmE (Cytochrome c-type biogenesis protein CcmE, heme chaperone): 8 of 8 genomes (HI1093, MS0605, HSM_0722, HD0791, PM0009, Asuc_0847, APP7_1419, NT05HA_0030)
- ccmF (Cytochrome c heme lyase, subunit CcmF): 8 of 8 genomes (HI1094, MS0606, HSM_0723, HD0792, PM0010, Asuc_0848, APP7_1418, NT05HA_0031)
- frdA (Fumarate reductase subunit A (EC 1.3.5.4)): 7 of 8 genomes (HI0835, MS1652, HSM_0782, PM0201, Asuc_1813, APP7_1590, NT05HA_1299)
- frdB (Fumarate reductase subunit B (EC 1.3.5.4)): 7 of 8 genomes (HI0834, MS1653, HSM_0781, PM0200, Asuc_1814, APP7_1589, NT05HA_1300)
- frdC (Fumarate reductase subunit C (EC 1.3.5.4)): 7 of 8 genomes (HI0833, MS1654, HSM_0780, PM0199, Asuc_1815, APP7_1588, NT05HA_1301)
- frdD (Fumarate reductase subunit D (EC 1.3.5.4)): 7 of 8 genomes (HI0832, MS1655, HSM_0779, PM0198, Asuc_1816, APP7_1587, NT05HA_1302)
- mdh (Malate dehydrogenase (EC 1.1.1.37)): 7 of 8 genomes (HI1210, MS1266, HD0264, PM0550, Asuc_1612, APP7_1347, NT05HA_1109)
- pckA (Phosphoenolpyruvate carboxykinase (EC 4.1.1.49)): 7 of 8 genomes (HI0809, MS2293, HSM_0381, PM1542, Asuc_0221, APP7_0859, NT05HA_1606)
- torY (Biotin sulfoxide reductase, cytochrome c-type): 6 of 8 genomes (HI0644, MS0587, HD1393, Asuc_1915, APP7_0731, NT05HA_0856)
- torZ (Biotin sulfoxide reductase): 6 of 8 genomes (HI0643, MS0588, HD1394, Asuc_1914, APP7_0730, NT05HA_0857)
- arcA (Anaerobic metabolism transcriptional regulator arcA, OmpR family): 6 of 8 genomes (HI0884, MS1504, HD0278, Asuc_0879, APP7_0048, NT05HA_1388)
- ccmG (Cytochrome c-type biogenesis protein CcmG/DsbE, thiol:disulfide oxidoreductase): 6 of 8 genomes (HI1095, MS0607, HSM_0724, PM0011, Asuc_0849, NT05HA_0032)
- ccmH (Cytochrome c heme lyase, subunit CcmH): 6 of 8 genomes (HI1096m, MS0608, HSM_0725, PM0012, Asuc_0850, NT05HA_0033)
- nrfA (Nitrite reductase, cytochrome c(552)): 6 of 8 genomes (HI1069, MS1819, PM0023, Asuc_0704, APP7_0099, NT05HA_0037)
- nrfB (Cytochrome c-type protein NrfB precursor): 6 of 8 genomes (HI1068, MS1818, PM0024, Asuc_0705, APP7_0100, NT05HA_0038)
- nrfC (Nitrite reductase, Fe-S center subunit): 6 of 8 genomes (HI1067, MS1817, PM0025, Asuc_0706, APP7_0101, NT05HA_0039)
- nrfD (Nitrite reductase, NrfD component): 6 of 8 genomes (HI1066, MS1816, PM0026, Asuc_0707, APP7_0102, NT05HA_0040)
- napD (Periplasmic nitrate reductase component NapD): 6 of 8 genomes (MS2282, HSM_0492, HD0073, Asuc_2039, APP7_1503, NT05HA_2016)
- napA (Periplasmic nitrate reductase precursor (EC 1.7.99.4)): 6 of 8 genomes (MS2281, HSM_0493, HD0074, Asuc_2038, APP7_1504, NT05HA_2015)
- napG (Periplasmic nitrate reductase, ferredoxin-type protein NapG): 6 of 8 genomes (MS2280, HSM_0494, HD0076, Asuc_2037, APP7_1505, NT05HA_2014)
- napH (Periplasmic nitrate reductase, polyferredoxin NapH): 6 of 8 genomes (MS2279, HSM_0495, HD0077, Asuc_2036, APP7_1506, NT05HA_2013)
- napB (Nitrate reductase cytochrome c550-type subunit): 6 of 8 genomes (MS2278, HSM_0496, HD0078, Asuc_2035, APP7_1507, NT05HA_2012)
- napC (Cytochrome c-type protein NapC): 6 of 8 genomes (MS2277, HSM_0497, HD0079, Asuc_2034, APP7_1508, NT05HA_2011)
- eno (Enolase (EC 4.2.1.11)): 5 of 8 genomes (HI0932, MS0256, HSM_1613, Asuc_2051, NT05HA_1781)
- cydA (Cytochrome d ubiquinol oxidase subunit I (EC 1.10.3.-)): 5 of 8 genomes (MS0715, HSM_0129, HD1782, APP7_0301, NT05HA_1350)
- cydB (Cytochrome d ubiquinol oxidase subunit II (EC 1.10.3.-)): 5 of 8 genomes (MS0716, HSM_0130, HD1781, APP7_0302, NT05HA_1349)
- nqrA (Na(+)-translocating NADH-quinone reductase, subunit A (EC 1.6.5.-)): 5 of 8 genomes (MS0309, HD0379, PM1328, APP7_0152, NT05HA_1617)
- nqrB (Na(+)-translocating NADH-quinone reductase, subunit B (EC 1.6.5.-)): 5 of 8 genomes (MS0308, HD0380, PM1329, APP7_0153, NT05HA_1616)
- nqrC (Na(+)-translocating NADH-quinone reductase, subunit C (EC 1.6.5.-)): 5 of 8 genomes (MS0307, HD0381, PM1330, APP7_0154, NT05HA_1615)
- nqrD (Na(+)-translocating NADH-quinone reductase, subunit D (EC 1.6.5.-)): 5 of 8 genomes (MS0306, HD0382, PM1331, APP7_0155, NT05HA_1614)
- nqrE (Na(+)-translocating NADH-quinone reductase, subunit E (EC 1.6.5.-)): 5 of 8 genomes (MS0305, HD0383, PM1332, APP7_0156, NT05HA_1613)
- nqrF (Na(+)-translocating NADH-quinone reductase, subunit F (EC 1.6.5.-)): 5 of 8 genomes (MS0304, HD0384, PM1333, APP7_0157, NT05HA_1612)
- lctP (L-lactate permease): 5 of 8 genomes (MS0753, HSM_1119, PM1852, Asuc_1970, APP7_0524)
- focA (Formate transporter, FNT family): 4 of 8 genomes (MS0400, HD0991, APP7_1093, NT05HA_0112)
- pflB (Pyruvate formate-lyase (EC 2.3.1.54)): 4 of 8 genomes (MS0401, HD0990, APP7_1092, NT05HA_0113)
- dcuB (C4-dicarboxylate transporter): 4 of 8 genomes (MS1877, HD0237, PM1918, APP7_1367)
- napF (Periplasmic nitrate reductase, ferredoxin-type protein NapF): 4 of 8 genomes (MS2283, HD0072, Asuc_2040, APP7_1502)
- adhE (Alcohol dehydrogenase (EC 1.1.1.1); Acetaldehyde dehydrogenase (EC 1.2.1.10)): 4 of 8 genomes (PM1453, Asuc_0591, APP7_1068, NT05HA_1312)
- dmsA (Dimethyl sulfoxide reductase, chain A (EC 1.8.99.-)): 3 of 8 genomes (HI1047, PM1754, APP7_1734)
- dmsB (Dimethyl sulfoxide reductase, chain B (EC 1.8.99.-)): 3 of 8 genomes (HI1046, PM1755, APP7_1735)
- dmsC (Dimethyl sulfoxide reductase, chain C (EC 1.8.99.-)): 3 of 8 genomes (HI1045, PM1756, APP7_1736)
- dmsD (Dimethyl sulfoxide reductase chaperone protein dmsD): 3 of 8 genomes (HI1044, PM1757, APP7_1737)
- dmsX (Predicted ferredoxin): 3 of 8 genomes (HI1043, PM1758, APP7_1738)
- nrfE (Nitrite reductase, cytochrome c-type heme lyase subunit nrfE): 3 of 8 genomes (MS1815, PM0027, Asuc_0708)
- hcp (Hydroxylamine reductase (EC 1.7.-.-)): 3 of 8 genomes (MS0291, Asuc_0352, APP7_1608)
- hcr (NADH oxidoreductase hcr (EC 1.-.-.-)): 3 of 8 genomes (MS0292, Asuc_0351, APP7_1609)
- hybO (Hydrogenase II, small subunit (EC 1.12.99.6)): 3 of 8 genomes (Asuc_1277, APP7_1382, NT05HA_0812)
- hybA (Hydrogenase II, FeS ferredoxin-type component (EC 1.12.99.6)): 3 of 8 genomes (Asuc_1278, APP7_1383, NT05HA_0813)
- hybB (Hydrogenase II, cytochrome b type component (EC 1.12.99.6)): 3 of 8 genomes (Asuc_1279, APP7_1384, NT05HA_0814)
- hybC (Hydrogenase II, large subunit (EC 1.12.99.6)): 3 of 8 genomes (Asuc_1280, APP7_1385, NT05HA_0815)
- hybD (Hydrogenase II, predicted maturation peptidase (EC 1.12.99.6)): 3 of 8 genomes (Asuc_1281, APP7_1386, NT05HA_0816)
- hybE (Hydrogenase II, maturation chaperone (EC 1.12.99.6)): 3 of 8 genomes (Asuc_1282, APP7_1387, NT05HA_0817)
- hybG (Hydrogenase II, accessory protein (EC 1.12.99.6)): 3 of 8 genomes (Asuc_1283, APP7_1388, NT05HA_0818)
- norB (Nitric-oxide reductase (EC 1.7.99.7), quinol-dependent): 2 of 8 genomes (MS0293, Asuc_1602)
- ompW (Outer membrane protein W precursor): 2 of 8 genomes (MS0740, APP7_1144)
- nrfX (Nitrite reductase, predicted component NrfX): 2 of 8 genomes (PM0028, Asuc_0709)
- nrfF (Nitrite reductase, cytochrome c-type heme lyase subunit nrfF): 2 of 8 genomes (PM0029, Asuc_0710)
- nrfG (Nitrite reductase, cytochrome c-type heme lyase subunit nrfG): 2 of 8 genomes (PM0030, Asuc_0711)
- yhiN (Predicted oxydoreductase): 2 of 8 genomes (PM0031, Asuc_0712)

Biological process: Nitrate and nitrite respiration
Effector: Nitrite; Nitrate
Regulator family: LuxR
